Pathway figure: PI3K/AKT/mTOR pathway and cellular processes controlled by downstream signaling
Paper: AKT signaling in ERBB2-amplified breast cancer. F Javier Carmona, et al. Pharmacol Ther. ;158:63-70. PMC4747800, F1
Candidate Homo sapiens genes, from OCR of the figure and alias matching: RICTOR, PTEN, MTOR, PHLPP2, PHLPP1, GSK3B, TSC2, CCND1, BAD, FOXO1, EBP

Caption: Overview of the PI3K/AKT/mTOR pathway and cellular processes controlled by downstream signaling. RTK, tyrosine-kinase receptor; 4EBP1, eukaryotic initiation factor 4E-binding protein 1; TSC, tuberous sclerosis protein; GS, glycogen synthase. Red circles represent phosphate groups.
